Phosphatidylethanolamine biosynthesis in Chlamydia muridarum (strain MoPn / Nigg)

Class: Phospholipid metabolism

Sub-pathway: phosphatidylethanolamine from CDP-diacylglycerol
Step 2 of 2: Phosphatidylserine decarboxylase proenzyme, gene psd (TC_0072), UniProt Q9PLM7, EC 4.1.1.65
  a 1,2-diacyl-sn-glycero-3-phospho-L-serine + H(+) = a 1,2-diacyl-sn-glycero-3-phosphoethanolamine + CO2 [RHEA:20828]
  Cofactors: pyruvate
  Location: Cell membrane; Peripheral membrane protein
  Evidence for the pathway: by sequence model
